# OLR1
Organism: Homo sapiens
Protein name: Oxidized low-density lipoprotein receptor 1

Ligands in cell-cell communication lists:
1. APOB (Apolipoprotein B-100): listed by Baccin 2019 (via LIANA), CellTalkDB, ConnectomeDB2025, EMBRACE (via LIANA), LIANA consensus, LRdb, NicheNet v2, OmniPath ligrecextra, Ramilowski 2015, connectomeDB2020, iTALK; secreted ligand; literature supported; PMID 9763524
2. CRP (C-reactive protein): listed by Baccin 2019 (via LIANA), CellTalkDB, Cellinker (via LIANA), ConnectomeDB2025, LIANA consensus, LRdb, NicheNet v2, OmniPath ligrecextra, Ramilowski 2015, connectomeDB2020, iTALK; secreted ligand; literature supported; stimulation; PMID 21821723
3. SLITRK4 (SLIT and NTRK-like protein 4): listed by CellPhoneDB v5, ICELLNET v2; Signaling by SLIT and NTRK-like protein; ligand-receptor; PMID 35922511